NADH-quinone oxidoreductase subunit F (nuoF, b2284, UniProt P31979); also called NADH dehydrogenase I subunit F, NDH-1 subunit F, NUO6

Organism: Escherichia coli K-12 MG1655
EC: 7.1.1.-
General function: Involved in NADH dehydrogenase (ubiquinone) activity
Specific function: NDH-1 shuttles electrons from NADH, via FMN and iron- sulfur (Fe-S) centers, to quinones in the respiratory chain. The immediate electron acceptor for the enzyme in this species is believed to be ubiquinone. Couples the redox reaction to proton translocation (for every two electrons transferred, four hydrogen ions are translocated across the cytoplasmic membrane), and thus conserves the redox energy in a proton gradient

Reactions
Ubiquinol-8 + Acceptor <=> Ubiquinone-1 + Reduced acceptor
a menaquinone + 4 Hydrogen ion + NADH => a menaquinol + NAD
4 Hydrogen ion + Menaquinone 8 + NADH => Menaquinol 8 + NAD + 3 Hydrogen ion
NADH + Ubiquinone-1 <=> NAD + Ubiquinol-8

Metabolites
2-Demethylmenaquinol 8; 2-Demethylmenaquinone 8; Hydrogen ion; Hydroquinone; Menaquinol 8; NAD; NADH; Quinone; Ubiquinol-1; Ubiquinol-8; Ubiquinone-1; Ubiquinone-8

Gene Ontology
Function: 4 iron, 4 sulfur cluster binding; binding; catalytic activity; FMN binding; iron-sulfur cluster binding; metal cluster binding; NAD or NADH binding; NADH dehydrogenase (quinone) activity; NADH dehydrogenase (ubiquinone) activity; NADH dehydrogenase activity; nucleotide binding; oxidoreductase activity; oxidoreductase activity, acting on NADH or NADPH
Process: metabolic process; oxidation reduction

References
PMID 9278503, PMID 16738553, PMID 7607227, PMID 8157582, PMID 7690854, PMID 9205837, PMID 8366049